1-20:0-2-18:3-phosphatidylethanolamine (cpd25222) in ModelSEED biochemistry

formula C43H80NO8P, charge 0, mass 769.0; SMILES CC/C=C\C/C=C\C/C=C\CCCCCCCC(=O)O[C@H](COC(=O)CCCCCCCCCCCCCCCCCCC)COP(=O)([O-])OCC[NH3+]; InChIKey ORRMWFBUBWOGBF-QBXFUDBTSA-N

Synonyms: 1-eicosanoyl-2-(9Z,12Z,15Z-octadecatrienoyl)-sn-glycero-3-phosphoethanolamine; 1-icosanoyl-2-(9Z,12Z,15Z-octadecatrienoyl)-sn-glycero-3-phosphoethanolamine; 20:0-18:3-PE; phosphatidylethanolamine (1-20:0-2-18:3)

MetaCyc CPD-8385

Formed in:
- H2O [inside] + ATP [inside] + 1-20:0-2-18:3-phosphatidylethanolamine [inside] => ADP [inside] + Phosphate [inside] + H+ [inside] + 1-20:0-2-18:3-phosphatidylethanolamine [outside] (rxn18313, EC 3.6.3.1)
- H+ + 1-20:0-2-18:3-phosphatidylserine => CO2 + 1-20:0-2-18:3-phosphatidylethanolamine (rxn36971, EC 4.1.1.65)
Consumed in:
- L-Serine + 1-20:0-2-18:3-phosphatidylethanolamine <=> Aminoethanol + 1-20:0-2-18:3-phosphatidylserine (rxn23688, EC 2.7.8.29)